2-octyl-4H-1,3,2-benzodioxaphosphorin-2-oxide
Mus musculus, Comparative Toxicogenomics Database, MeSH C092561

2-octyl-4H-1,3,2-benzodioxaphosphorin-2-oxide results in decreased activity of protein:
- Mgll (PMID 16449251)
- Pnpla6 (PMID 8685903)
